Reaction: 1-18:2(9Z,12Z)-2-lysophosphatidylcholine (MNXM1091653) + (9Z)-hexadecenoate (MNXM1107900) = Phosphatidylcholine(18:2(9Z,12Z)/16:1(9Z)) (MNXM1093780) + H2O (WATER)
Not balanced or not checked.

The same reaction in each source database:
- BiGG: H+ + Hexadecenoate (n-C16:1) + 1-18:2(9Z,12Z)-2-lysophosphatidylcholine = H2O H2O + Phosphatidylcholine(18:2(9Z,12Z)/16:1(9Z))

Names: Phospholipase A2 (18:2(9Z,12Z)/16:1(9Z)) (phosphatidylcholine)

Source identifiers: BiGG PLA2PC_LNA_HDE_c
MetaNetX MNXR160889
